CCDC163 (Homo sapiens): relations recorded in Comparative Toxicogenomics Database

CCDC163 is affected by 2,2',4,4'-Tetrabromodiphenyl ether [PMID 19095052]; Arsenic [PMID 25304211]; aflatoxin B1 [PMID 27153756]; aristolochic acid A [PMID 33212167]; benzo[a]pyrene [PMID 27901495]; cisplatin [PMID 27392435]; cyclosporin A [PMID 27989131]; dicrotophos [PMID 28302478]; diuron [PMID 35967413]; hydroquinone [PMID 31256213]; paracetamol [PMID 29067470]; sunitinib [PMID 31533062]; valproic acid [PMID 29154799].